A compound

Properties:
* Formula: C13H17N5O13P2
* Exact mass: 513.0298
* Mol weight: 513.25

Reactions:
* Phosphoenolpyruvate + GTP <=> this compound + Diphosphate (R12646, EC 2.7.7.105)
* this compound + 7,8-Didemethyl-8-hydroxy-5-deazariboflavin <=> GMP + Dehydro coenzyme F420-0 (R12648, EC 2.7.8.28)

Pathways:
* Methane metabolism (map00680)
* Metabolic pathways (map01100)
* Microbial metabolism in diverse environments (map01120)

This compound is Enolpyruvoyl-2-diphospho-5'-guanosine.
KEGG compound C22297

Cross-references:
* PubChem: 497619663
